# p53 signaling pathway
Organism: Homo sapiens
Source: CPAD, pathway

Members (16):
ATF3, BANP, BMAL1, CBX8, FOSL1, GRIA2, GSK3B, KDM1A, KLF6, KPNA2, NANOG, PAX3, PIM1, RPS15A, TET1, ZFP82